1 reaction in ModelSEED biochemistry, ordered through shared intermediates.

1. H+ + 1-4-Dihydroxy-2-naphthoate + Farnesylfarnesylgeraniol => CO2 + PPi + 2-Demethylmenaquinol 8
  1,4-dihydroxy-2-naphthoate octaprenyltransferase, rxn08333; EC 2.5.1.74

Name of this MetaCyc pathway: demethylmenaquinol-8 biosynthesis I
Classes: Demethylmenaquinol-8 Biosynthesis; Demethylmenaquinol Biosynthesis; Menaquinol Biosynthesis; Quinol and Quinone Biosynthesis; Cofactor, Prosthetic Group, Electron Carrier, and Vitamin Biosynthesis
Contained in: superpathway of demethylmenaquinol-8 biosynthesis I; superpathway of menaquinol-8 biosynthesis I; superpathway of chorismate metabolism